One subsystem of iECSP_1301, a genome-scale metabolic model of Escherichia coli O157:H7 str. TW14359: 1 reaction and 1 gene.

- 2 H+ + Alpha-D-Ribose 5-phosphate + Uracil → H2O + Pseudouridine 5 phosphate C9H11N2O9P in the cytosol. Pseudouridylate synthase, encoded by rluD [ECSP_3541]. MetaNetX MNXR103310.

Subsystem: Translation